Families of one transporter superfamily:

1.S.6 - The Bacterial/Archaeal Nanocompartment Encapsulin Shell Protein1 (BANC-SP1) Family
1.S.7 - The Bacterial/Archaeal Nanocompartment Encapsulin Shell Protein2 (BANC-SP2) Family

The entry described above is Encapsulin Shell Protein (Enc) (of Bacterial/Archaeal Nanocompartments) Superfamily (Transporter Classification Database).